Krt14 (MGI:MGI:96688)
Organism: Mus musculus
Type: Gene Ontology causal activity model

Annotated activities:
- Krt14 acts causally upstream of or within epithelial cell differentiation (results in acquisition of features of basal cell of epidermis) [direct assay: PMID 19303854]
Other statements:
- Krt14 (located in cell periphery (part of epidermis)) [direct assay: PMID 11698679]
- Krt14 (located in cell periphery (part of skin)) [direct assay: PMID 16682203]
- Krt14 (located in cell periphery) [direct assay: PMID 18692037]
- Krt14 (located in intracellular anatomical structure) [direct assay: PMID 16489008]
- Krt14 (located in keratin filament) [sequence orthology: PMID 7679677]